Traditional Chinese medicine compounds modulate signaling pathways to improve cardiac-related pathology
Traditional Chinese medicine compounds modulate signaling pathways to improve cardiac-related pathology. Luwen Zhang, et al. Front Pharmacol. 2025;16(NA). PMC12000890, F2

Schematic diagram of autophagy signaling pathway (By Figdraw)

Automatic matches of the figure's words to Homo sapiens gene names (unchecked): RB1, TSC2, ULK1, MST1
